NAALADL2 (Homo sapiens): relations recorded in Comparative Toxicogenomics Database

NAALADL2 is affected by Aflatoxin B2 alpha [PMID 30157460]; Lasiocarpine [PMID 32234424, 35690182]; N-Nitrosopyrrolidine [PMID 32234424, 35690182]; O-methyleugenol [PMID 32234424, 35690182]; Resveratrol [PMID 23557933]; aflatoxin B1 [PMID 30157460, 32234424, 35690182]; aristolochic acid A [PMID 33212167]; benzo[a]pyrene [PMID 23735875, 30157460, 32234424, 35690182]; rofecoxib [PMID 17070997]; valproic acid [PMID 28853863, 29201983].